Regulator: SAP130 (Sin3A associated protein 130)
Species: Homo sapiens
Database: CollecTRI2
Regulator class: candidate transcription cofactor
Content: signed links from curated resources and from text mining of abstracts (ExTRI2); counts in brackets are statements of an increase or a decrease

Activated targets (6):
- CARD9 (caspase recruitment domain family member 9): ExTRI2; PMID 26138128
- CLEC4E (C-type lectin domain family 4 member E): ExTRI2 (2 up, 0 down); PMID 25111533, 34556635
- IL1B (interleukin 1 beta): ExTRI2; PMID 26138128
- MPO (myeloperoxidase): ExTRI2; PMID 26138128
- SYK (spleen associated tyrosine kinase): ExTRI2; PMID 26138128
- TNF (tumor necrosis factor): ExTRI2; PMID 25111533

Targets with no sign in the literature, given a positive sign by the database's default rules (3):
- IFNB1 (interferon beta 1): NTNU Curated; PMID 18225953
- LEFTY1 (left-right determination factor 1): ExTRI2; PMID 36975863
- SNAI1 (snail family transcriptional repressor 1): ExTRI2; PMID 36975863
